DZIP3: innate immunity interactions
Curated in InnateDB. Organism: Homo sapiens.

- Complex of 19 interactors (physical association). anti tag coimmunoprecipitation, epithelial cell, embryonic kidney cell line, PMID 21903422